Zinc (part 6 of 6)
Homo sapiens, Comparative Toxicogenomics Database, MeSH D015032

- [PCI 5002 co-treated with Zinc] results in increased expression of TNFSF9 mRNA (PMID 18593933)
- [PCI 5002 co-treated with Zinc] results in increased expression of TNRC18 mRNA (PMID 18593933)
- [PCI 5002 co-treated with Zinc] results in increased expression of TOB2 mRNA (PMID 18593933)
- [PCI 5002 co-treated with Zinc] results in increased expression of TOP1 mRNA (PMID 18593933)
- [PCI 5002 co-treated with Zinc] results in increased expression of TOR1B mRNA (PMID 18593933)
- sodium arsenite inhibits the reaction [Zinc binds to TP53 protein] (PMID 36087615)
- TP53 protein promotes the reaction [Zinc results in increased abundance of Reactive Oxygen Species] (PMID 15880691)
- TP53 protein results in increased susceptibility to Zinc (PMID 15880691)
- [PCI 5002 co-treated with Zinc] results in increased expression of TP53INP2 mRNA (PMID 18593933)
- Zinc binds to and affects the folding of and affects the activity of TP73 protein (PMID 17170001)
- TPI1 protein binds to Zinc (PMID 14534351)
- [PCI 5002 co-treated with Zinc] results in increased expression of TPST2 mRNA (PMID 18593933)
- [PCI 5002 co-treated with Zinc] results in increased expression of TRA2B mRNA (PMID 18593933)
- [PCI 5002 co-treated with Zinc] results in increased expression of TRAF2 mRNA (PMID 18593933)
- [PCI 5002 co-treated with Zinc] results in increased expression of TRAF4 mRNA (PMID 18593933)
- [Zinc co-treated with Tetradecanoylphorbol Acetate] affects the expression of TRGC2 mRNA (PMID 16979875)
- [Zinc co-treated with Tetradecanoylphorbol Acetate] affects the expression of TRHDE mRNA (PMID 16979875)
- [PCI 5002 co-treated with Zinc] results in increased expression of TRIB1 mRNA (PMID 18593933)
- [PCI 5002 co-treated with Zinc] results in increased expression of TRIB3 mRNA (PMID 18593933)
- [PCI 5002 co-treated with Zinc] results in increased expression of TRIM11 mRNA (PMID 18593933)
- [PCI 5002 co-treated with Zinc] results in increased expression of TRIM26 mRNA (PMID 18593933)
- [PCI 5002 co-treated with Zinc] results in increased expression of TRIML2 mRNA (PMID 18593933)
- TRPM7 gene mutant form results in decreased abundance of Zinc (PMID 30770447)
- TRPV5 protein results in increased import of Zinc (PMID 23968883)
- TRPV6 protein results in increased uptake of Zinc (PMID 21146870)
- [PCI 5002 co-treated with Zinc] results in increased expression of TSC22D2 mRNA (PMID 18593933)
- [PCI 5002 co-treated with Zinc] results in increased expression of TSC22D3 mRNA (PMID 18593933)
- [PCI 5002 co-treated with Zinc] results in increased expression of TSHZ1 mRNA (PMID 18593933)
- [PCI 5002 co-treated with Zinc] results in increased expression of TSPYL2 mRNA (PMID 18593933)
- TTR protein binds to Zinc (PMID 23896426)
- Zinc affects the reaction [TTR protein mutant form binds to TTR protein mutant form] (PMID 17630783)
- [PCI 5002 co-treated with Zinc] results in increased expression of TUBB3 mRNA (PMID 18593933)
- TUFM protein binds to Zinc (PMID 14534351)
- [PCI 5002 co-treated with Zinc] results in increased expression of TUFT1 mRNA (PMID 18593933)
- [PCI 5002 co-treated with Zinc] results in increased expression of TULP3 mRNA (PMID 18593933)
- [PCI 5002 co-treated with Zinc] results in increased expression of TUT1 mRNA (PMID 18593933)
- [PCI 5002 co-treated with Zinc] results in increased expression of TUT7 mRNA (PMID 18593933)
- [PCI 5002 co-treated with Zinc] results in increased expression of TXNDC11 mRNA (PMID 18593933)
- Zinc inhibits the reaction [Edetic Acid results in increased activity of TXNRD1 protein] (PMID 16774913)
- [Zinc analog co-treated with Copper analog] inhibits the reaction [Colforsin results in increased expression of TYR mRNA] (PMID 23700242)
- [Zinc analog co-treated with Copper analog] inhibits the reaction [Colforsin results in increased expression of TYRP1 mRNA] (PMID 23700242)
- [PCI 5002 co-treated with Zinc] results in increased expression of UBAP1 mRNA (PMID 18593933)
- [PCI 5002 co-treated with Zinc] results in increased expression of UBC mRNA (PMID 18593933)
- [PCI 5002 co-treated with Zinc] results in increased expression of UBE2B mRNA (PMID 18593933)
- [PCI 5002 co-treated with Zinc] results in increased expression of UBE2D3 mRNA (PMID 18593933)
- [PCI 5002 co-treated with Zinc] results in increased expression of UBE2H mRNA (PMID 18593933)
- [PCI 5002 co-treated with Zinc] results in increased expression of UBQLN1 mRNA (PMID 18593933)
- [PCI 5002 co-treated with Zinc] results in increased expression of UBR2 mRNA (PMID 18593933)
- [PCI 5002 co-treated with Zinc] results in increased expression of UCP3 mRNA (PMID 18593933)
- [PCI 5002 co-treated with Zinc] results in increased expression of UGCG mRNA (PMID 18593933)
- [PCI 5002 co-treated with Zinc] results in increased expression of UPF1 mRNA (PMID 18593933)
- [PCI 5002 co-treated with Zinc] results in increased expression of UPF2 mRNA (PMID 18593933)
- [PCI 5002 co-treated with Zinc] results in increased expression of UQCC4 mRNA (PMID 18593933)
- [PCI 5002 co-treated with Zinc] results in increased expression of USP36 mRNA (PMID 18593933)
- [PCI 5002 co-treated with Zinc] results in increased expression of USPL1 mRNA (PMID 18593933)
- Zinc inhibits the reaction [Lipopolysaccharides results in increased expression of and results in increased secretion of VCAM1 protein] (PMID 21035309)
- Zinc inhibits the reaction [Tetradecanoylphorbol Acetate results in increased expression of and results in increased secretion of VCAM1 protein] (PMID 21035309)
- [PCI 5002 co-treated with Zinc] results in increased expression of VEGFA mRNA (PMID 18593933)
- [Zinc co-treated with Tetradecanoylphorbol Acetate] affects the expression of VEGFA mRNA (PMID 16979875)
- [PCI 5002 co-treated with Zinc] results in increased expression of VEGFD mRNA (PMID 18593933)
- [Zinc co-treated with Tetradecanoylphorbol Acetate] affects the expression of VIPR2 mRNA (PMID 16979875)
- [PCI 5002 co-treated with Zinc] results in increased expression of VPS37B mRNA (PMID 18593933)
- [PCI 5002 co-treated with Zinc] results in increased expression of VRK3 mRNA (PMID 18593933)
- VTN protein binds to Zinc (PMID 23896426)
- [PCI 5002 co-treated with Zinc] results in increased expression of WAPL mRNA (PMID 18593933)
- [PCI 5002 co-treated with Zinc] results in increased expression of WDR20 mRNA (PMID 18593933)
- [PCI 5002 co-treated with Zinc] results in increased expression of WDR26 mRNA (PMID 18593933)
- [PCI 5002 co-treated with Zinc] results in increased expression of WDR72 mRNA (PMID 18593933)
- [PCI 5002 co-treated with Zinc] results in increased expression of WEE1 mRNA (PMID 18593933)
- [PCI 5002 co-treated with Zinc] results in increased expression of WSB1 mRNA (PMID 18593933)
- [PCI 5002 co-treated with Zinc] results in increased expression of XDH mRNA (PMID 18593933)
- [PCI 5002 co-treated with Zinc] results in increased expression of XIAP mRNA (PMID 18593933)
- 2-nitrophenyl selenocyanic acid inhibits the reaction [Zinc binds to XPA protein] (PMID 15265038)
- antimony trichloride inhibits the reaction [XPA protein binds to Zinc] (PMID 20509621)
- benzeneseleninic acid inhibits the reaction [Zinc binds to XPA protein] (PMID 15265038)
- ebselen inhibits the reaction [Zinc binds to XPA protein] (PMID 15265038)
- Selenium Compounds inhibits the reaction [Zinc binds to XPA protein] (PMID 15265038)
- selenocystine inhibits the reaction [Zinc binds to XPA protein] (PMID 15265038)
- Selenomethionine inhibits the reaction [Zinc binds to XPA protein] (PMID 15265038)
- selenomethylselenocysteine inhibits the reaction [Zinc binds to XPA protein] (PMID 15265038)
- sodium arsenite inhibits the reaction [Zinc binds to XPA protein] (PMID 28552776, 36087615)
- Zinc binds to and results in increased activity of XPA protein (PMID 28552776)
- Zinc inhibits the reaction [Cadmium Chloride results in decreased activity of XPA protein] (PMID 17512921)
- Zinc inhibits the reaction [sodium arsenite results in decreased activity of XPA protein] (PMID 28552776)
- [PCI 5002 co-treated with Zinc] results in increased expression of YAP1 mRNA (PMID 18593933)
- [PCI 5002 co-treated with Zinc] results in increased expression of YPEL5 mRNA (PMID 18593933)
- [PCI 5002 co-treated with Zinc] results in increased expression of YRDC mRNA (PMID 18593933)
- [PCI 5002 co-treated with Zinc] results in increased expression of ZBTB1 mRNA (PMID 18593933)
- [PCI 5002 co-treated with Zinc] results in increased expression of ZBTB2 mRNA (PMID 18593933)
- [PCI 5002 co-treated with Zinc] results in increased expression of ZBTB20 mRNA (PMID 18593933)
- [PCI 5002 co-treated with Zinc] results in increased expression of ZBTB21 mRNA (PMID 18593933)
- [PCI 5002 co-treated with Zinc] results in increased expression of ZBTB43 mRNA (PMID 18593933)
- [PCI 5002 co-treated with Zinc] results in increased expression of ZC3H12A mRNA (PMID 18593933)
- [Zinc co-treated with Tetradecanoylphorbol Acetate] affects the expression of ZEB1 mRNA (PMID 16979875)
- [Zinc co-treated with Tetradecanoylphorbol Acetate] affects the expression of ZEB2 mRNA (PMID 16979875)
- [PCI 5002 co-treated with Zinc] results in increased expression of ZFAND2A mRNA (PMID 18593933)
- [PCI 5002 co-treated with Zinc] results in increased expression of ZFP36 mRNA (PMID 18593933)
- [PCI 5002 co-treated with Zinc] results in increased expression of ZKSCAN5 mRNA (PMID 18593933)
- [PCI 5002 co-treated with Zinc] results in increased expression of ZNF124 mRNA (PMID 18593933)
- [PCI 5002 co-treated with Zinc] results in increased expression of ZNF131 mRNA (PMID 18593933)
- [PCI 5002 co-treated with Zinc] results in increased expression of ZNF16 mRNA (PMID 18593933)
- [Zinc co-treated with Tetradecanoylphorbol Acetate] affects the expression of ZNF235 mRNA (PMID 16979875)
- [PCI 5002 co-treated with Zinc] results in increased expression of ZNF24 mRNA (PMID 18593933)
- [PCI 5002 co-treated with Zinc] results in increased expression of ZNF251 mRNA (PMID 18593933)
- [Zinc co-treated with Tetradecanoylphorbol Acetate] affects the expression of ZNF257 mRNA (PMID 16979875)
- [PCI 5002 co-treated with Zinc] results in increased expression of ZNF263 mRNA (PMID 18593933)
- [PCI 5002 co-treated with Zinc] results in increased expression of ZNF266 mRNA (PMID 18593933)
- [PCI 5002 co-treated with Zinc] results in increased expression of ZNF274 mRNA (PMID 18593933)
- [PCI 5002 co-treated with Zinc] results in increased expression of ZNF275 mRNA (PMID 18593933)
- [PCI 5002 co-treated with Zinc] results in increased expression of ZNF331 mRNA (PMID 18593933)
- [PCI 5002 co-treated with Zinc] results in increased expression of ZNF337 mRNA (PMID 18593933)
- [PCI 5002 co-treated with Zinc] results in increased expression of ZNF394 mRNA (PMID 18593933)
- [PCI 5002 co-treated with Zinc] results in increased expression of ZNF408 mRNA (PMID 18593933)
- [PCI 5002 co-treated with Zinc] results in increased expression of ZNF410 mRNA (PMID 18593933)
- [PCI 5002 co-treated with Zinc] results in increased expression of ZNF473 mRNA (PMID 18593933)
- [PCI 5002 co-treated with Zinc] results in increased expression of ZNF57 mRNA (PMID 18593933)
- [PCI 5002 co-treated with Zinc] results in increased expression of ZNF574 mRNA (PMID 18593933)
- [PCI 5002 co-treated with Zinc] results in increased expression of ZNF622 mRNA (PMID 18593933)
- [PCI 5002 co-treated with Zinc] results in increased expression of ZNF627 mRNA (PMID 18593933)
- [PCI 5002 co-treated with Zinc] results in increased expression of ZNF696 mRNA (PMID 18593933)
- [PCI 5002 co-treated with Zinc] results in increased expression of ZNF746 mRNA (PMID 18593933)
- [PCI 5002 co-treated with Zinc] results in increased expression of ZNF75A mRNA (PMID 18593933)
- [PCI 5002 co-treated with Zinc] results in increased expression of ZSCAN5A mRNA (PMID 18593933)
- [PCI 5002 co-treated with Zinc] results in increased expression of ZSWIM6 mRNA (PMID 18593933)

Effects on cell and tissue processes:
- Zinc results in decreased aconitate hydratase activity, in Hep G2 Cells, Mitochondria (PMID 17582580)
- Zinc inhibits the reaction [Staurosporine promotes the reaction [Cytarabine results in increased apoptotic DNA fragmentation]], in U937 Cells (PMID 7949469)
- Zinc inhibits the reaction [Staurosporine promotes the reaction [Cytarabine results in increased apoptotic DNA fragmentation]], in HL-60 Cells (PMID 7949469)
- Zinc results in decreased apoptotic DNA fragmentation, in HL-60 Cells (PMID 7858500)
- [Lead co-treated with Cadmium co-treated with Mercury co-treated with Copper co-treated with Zinc co-treated with Manganese co-treated with Chromium co-treated with Nickel] results in increased apoptotic process, in Hepatocytes, Cell Line (PMID 29115570)
- Luteolin inhibits the reaction [[Lead co-treated with Cadmium co-treated with Mercury co-treated with Copper co-treated with Zinc co-treated with Manganese co-treated with Chromium co-treated with Nickel] results in increased apoptotic process], in Hepatocytes, Cell Line (PMID 29115570)
- MT2A protein affects the reaction [XAF1 protein affects the reaction [Zinc results in increased apoptotic process]], in HCT116 Cells (PMID 28507149)
- MT2A protein affects the reaction [XAF1 protein affects the reaction [Zinc results in increased apoptotic process]], in Breast, Cell Line, Tumor (PMID 28507149)
- MT2A protein affects the reaction [Zinc results in increased apoptotic process], in HCT116 Cells (PMID 28507149)
- MTF1 protein affects the reaction [Zinc results in increased apoptotic process], in HCT116 Cells (PMID 28507149)
- XAF1 protein affects the reaction [MT2A protein affects the reaction [Zinc results in increased apoptotic process]], in HCT116 Cells (PMID 28507149)
- XAF1 protein affects the reaction [Zinc results in increased apoptotic process], in HCT116 Cells (PMID 28507149)
- XAF1 protein affects the reaction [Zinc results in increased apoptotic process], in Breast, Cell Line, Tumor (PMID 28507149)
- XAF1 protein promotes the reaction [Zinc results in increased apoptotic process], in HCT116 Cells (PMID 28507149)
- Zinc inhibits the reaction [Dimethyl Sulfoxide results in increased apoptotic process], in U937 Cells (PMID 8721951)
- Zinc inhibits the reaction [Fenretinide results in increased apoptotic process], in HL-60 Cells (PMID 7811993)
- Zinc results in increased apoptotic process, in Breast, Cell Line, Tumor (PMID 28507149)
- Zinc results in increased apoptotic process, in HCT116 Cells (PMID 28507149)
- ABCC8 protein promotes the reaction [Zinc results in increased ATP-activated inward rectifier potassium channel activity], in Embryo, Mammalian, Kidney, Epithelial Cells, Cell Line (PMID 15613469)
- Diethyl Pyrocarbonate inhibits the reaction [Zinc results in increased ATP-activated inward rectifier potassium channel activity], in Embryo, Mammalian, Kidney, Epithelial Cells, Cell Line (PMID 15613469)
- Zinc results in increased ATP-activated inward rectifier potassium channel activity, in Embryo, Mammalian, Kidney, Epithelial Cells, Cell Line (PMID 15613469)
- Zinc results in decreased ATP biosynthetic process, in Hep G2 Cells, Mitochondria (PMID 17582580)
- [3-aminopyridine-2-carboxaldehyde thiosemicarbazone co-treated with Zinc] results in increased cell death, in Ovary, Cell Line, Tumor (PMID 21955844)
- Zinc inhibits the reaction [di-2-pyridylketone-4,4-dimethyl-3-thiosemicarbazone results in increased cell death], in MCF-7 Cells (PMID 25130544)
- Zinc inhibits the reaction [di-2-pyridylketone-4,4-dimethyl-3-thiosemicarbazone results in decreased cell population proliferation], in HL-60 Cells (PMID 25130544)
- Zinc inhibits the reaction [N-Methylaspartate affects cellular calcium ion homeostasis], in Neurons (PMID 33713149)
- [Lead co-treated with Cadmium co-treated with Mercury co-treated with Copper co-treated with Zinc co-treated with Manganese co-treated with Chromium co-treated with Nickel] results in decreased cellular metabolic process, in Hepatocytes, Cell Line (PMID 29115570)
- Luteolin inhibits the reaction [[Lead co-treated with Cadmium co-treated with Mercury co-treated with Copper co-treated with Zinc co-treated with Manganese co-treated with Chromium co-treated with Nickel] results in decreased cellular metabolic process], in Hepatocytes, Cell Line (PMID 29115570)
- Zinc affects cellular response to stress, in Skin, Cell Line, Tumor (PMID 3093479)
- 2-aminoethoxydiphenyl borate inhibits the reaction [[Hydrogen Peroxide results in decreased cellular zinc ion homeostasis] which results in increased abundance of Zinc], in Neural Stem Cells, Cell Line, Tumor, Cytosol (PMID 30229906)
- Calcium deficiency inhibits the reaction [[Hydrogen Peroxide results in decreased cellular zinc ion homeostasis] which results in increased abundance of Zinc], in Neural Stem Cells, Cell Line, Tumor, Cytosol (PMID 30229906)
- [Hydrogen Peroxide results in decreased cellular zinc ion homeostasis] which results in increased abundance of Zinc, in Neural Stem Cells, Cell Line, Tumor, Cytosol (PMID 30229906)
- N,N,N',N'-tetrakis(2-pyridylmethyl)ethylenediamine inhibits the reaction [[Hydrogen Peroxide results in decreased cellular zinc ion homeostasis] which results in increased abundance of Zinc], in Neural Stem Cells, Cell Line, Tumor, Cytosol (PMID 30229906)
- N-(oxo-5,6-dihydrophenanthridin-2-yl)-N,N-dimethylacetamide hydrochloride inhibits the reaction [[Hydrogen Peroxide results in decreased cellular zinc ion homeostasis] which results in increased abundance of Zinc], in Neural Stem Cells, Cell Line, Tumor, Cytosol (PMID 30229906)
- Zinc inhibits the reaction [TRPM7 gene mutant form results in decreased cellular zinc ion homeostasis], in Myeloid Cells, Cell Line, Tumor (PMID 30770447)
- Zinc results in increased cellular zinc ion homeostasis, in Myeloid Cells, Cell Line, Tumor (PMID 30770447)
- [Zinc Sulfate results in increased abundance of Zinc] which affects cellular zinc ion homeostasis, in MCF-7 Cells (PMID 32661532)
- Zinc results in decreased cytochrome-c oxidase activity, in Hep G2 Cells, Mitochondria (PMID 17582580)
- Zinc results in increased cytokine production involved in inflammatory response, in Blood (PMID 34014775)
- [[Zinc results in increased expression of TNFAIP3 protein] which results in decreased I-kappaB kinase/NF-kappaB signaling] which results in decreased cytokine production involved in inflammatory response, in HL-60 Cells (PMID 21035309)
- [Zinc co-treated with Penicillamine] inhibits the reaction [[ATP7B gene mutant form results in increased susceptibility to Copper] which results in increased detection of oxidative stress], in Hep G2 Cells (PMID 24892424)
- [Zinc Acetate results in increased abundance of Zinc] inhibits the reaction [[[sodium arsenite results in increased abundance of Arsenic] which affects mitotic cell cycle process] which results in increased G2/M transition of mitotic cell cycle], in HaCaT Cells (PMID 36162444)
- [Zinc Acetate results in increased abundance of Zinc] inhibits the reaction [[[sodium arsenite results in increased abundance of Arsenic] which affects mitotic cell cycle process] which results in increased G2/M transition of mitotic cell cycle], in Keratinocytes, Cell Line, Transformed (PMID 36162444)
- Zinc affects glucose homeostasis, in Plasma (PMID 27623387)
- Zinc affects glucose metabolic process, in Urine (PMID 25874871, 36509832)
- Zinc deficiency inhibits the reaction [Dopamine results in increased glutathione biosynthetic process], in Cell Line, Tumor (PMID 23377617)
- Zinc affects immune response, in Leukocytes, Mononuclear, Cells, Cultured (PMID 8980878)
- Zinc results in increased inflammatory response, in Blood (PMID 26849256)
- Zinc affects insulin metabolic process, in Serum (PMID 25867198)
- Zinc results in decreased isocitrate dehydrogenase (NAD+) activity, in Hep G2 Cells, Mitochondria (PMID 17582580)
- Zinc results in increased isocitrate dehydrogenase (NADP+) activity, in Hep G2 Cells (PMID 17582580)
- Zinc results in increased lipid catabolic process, in Hep G2 Cells (PMID 17582580)
- [[Industrial Waste results in increased abundance of Trace Elements] which results in increased abundance of Zinc] which affects lymphocyte homeostasis, in Lymphocytes (PMID 34083740)
- Zinc affects mannosylation, in Skin, Cell Line, Tumor (PMID 3667605)
- [Copper analog co-treated with Zinc analog] results in decreased melanin biosynthetic process, in Skin, Cell Line, Tumor (PMID 23700242)
- [Tobacco Smoke Pollution results in decreased metal ion homeostasis] which results in increased abundance of Zinc, in Placenta (PMID 19847775)
- [Lead co-treated with Cadmium co-treated with Mercury co-treated with Copper co-treated with Zinc co-treated with Manganese co-treated with Chromium co-treated with Nickel] results in increased mitochondrial depolarization, in Hepatocytes, Cell Line, Mitochondria (PMID 29115570)
- Luteolin affects the reaction [[Lead co-treated with Cadmium co-treated with Mercury co-treated with Copper co-treated with Zinc co-treated with Manganese co-treated with Chromium co-treated with Nickel] results in increased mitochondrial depolarization], in Hepatocytes, Cell Line, Mitochondria (PMID 29115570)
- Zinc deficiency promotes the reaction [Cadmium results in increased negative regulation of glomerular filtration], in Kidney (PMID 25042034)
- Zinc affects oligosaccharide-lipid intermediate biosynthetic process, in Skin, Cell Line, Tumor (PMID 3667605)
- [Rutin binds to Zinc] which results in increased positive regulation of cell death, in K562 Cells (PMID 26091902)
- [Rutin binds to Zinc] which results in increased positive regulation of cell death, in Jurkat Cells (PMID 26091902)
- [Rutin binds to Zinc] which results in increased positive regulation of cell death, in Myeloid Cells, Cell Line, Tumor (PMID 26091902)
- [Rutin binds to Zinc] which results in increased positive regulation of cell death, in Skin, Cell Line, Tumor (PMID 26091902)
- [[Taurine binds to Zinc] which co-treated with poly(N-vinylpyrrolidine)] inhibits the reaction [Biological Products results in increased positive regulation of cell death], in Hepatocytes, Cell Line (PMID 27501764)
- [Inositol co-treated with Folic Acid co-treated with Glutathione co-treated with Selenium co-treated with Ascorbic Acid co-treated with Vitamin E co-treated with Zinc co-treated with Lutein] results in increased positive regulation of glutathione peroxidase activity, in Follicular Fluid (PMID 26545973)
- Zinc affects positive regulation of interleukin-1 beta production, in Leukocytes, Mononuclear, Cells, Cultured (PMID 8980878)
- [Inositol co-treated with Folic Acid co-treated with Glutathione co-treated with Selenium co-treated with Ascorbic Acid co-treated with Vitamin E co-treated with Zinc co-treated with Lutein] results in increased positive regulation of meiotic cell cycle process involved in oocyte maturation, in Ovary (PMID 26545973)
- [Elements results in increased abundance of Zinc] which results in increased positive regulation of tumor necrosis factor production, in Serum (PMID 31652851)
- Zinc affects positive regulation of tumor necrosis factor production, in Leukocytes, Mononuclear, Cells, Cultured (PMID 8980878)
- Zinc results in increased protein oxidation, in Hep G2 Cells (PMID 17582580)
- [Zinc deficiency results in increased susceptibility to sodium arsenite] which results in increased reactive oxygen species biosynthetic process, in THP-1 Cells (PMID 30635848)
- Zinc affects regulation of blood pressure, in Cardiovascular System (PMID 33372530)
- Zinc inhibits the reaction [Lead results in decreased regulation of multicellular organism growth], in Body Regions (PMID 26715556)
- Zinc affects regulation of superoxide dismutase activity, in HL-60 Cells (PMID 21035309)
- TNF gene SNP affects the reaction [[Elements results in increased abundance of Zinc] which affects regulation of tumor necrosis factor production], in Serum (PMID 31652851)
- [Lead co-treated with Cadmium co-treated with Mercury co-treated with Copper co-treated with Zinc co-treated with Manganese co-treated with Chromium co-treated with Nickel] results in increased release of cytochrome c from mitochondria, in Hepatocytes, Cell Line, Mitochondria (PMID 29115570)
- Luteolin affects the reaction [[Lead co-treated with Cadmium co-treated with Mercury co-treated with Copper co-treated with Zinc co-treated with Manganese co-treated with Chromium co-treated with Nickel] results in increased release of cytochrome c from mitochondria], in Hepatocytes, Cell Line, Mitochondria (PMID 29115570)
- Zinc affects response to oxidative stress, in Urine (PMID 30529889)
- Zinc results in increased response to oxidative stress, in Urine (PMID 33467519)
- Zinc affects response to stress, in Skin, Cell Line, Tumor (PMID 3667605)
- Zinc results in decreased succinate dehydrogenase activity, in Hep G2 Cells, Mitochondria (PMID 17582580)
- Zinc results in decreased telomere maintenance, in Blood (PMID 25592011)
- Zinc affects triglyceride homeostasis, in Serum (PMID 25867198)
- Zinc inhibits the reaction [sodium arsenite results in decreased UV-damage excision repair], in Keratinocytes, Cells, Cultured (PMID 28552776)
- Zinc inhibits the reaction [[sodium arsenite results in decreased UV-damage excision repair] which results in increased abundance of 8-Hydroxy-2'-Deoxyguanosine], in Keratinocytes, Cells, Cultured (PMID 28552776)
- Zinc inhibits the reaction [[sodium arsenite results in decreased UV-damage excision repair] which results in increased abundance of cyclobutyldithymidine dimers], in Keratinocytes, Cells, Cultured (PMID 28552776)
- Zinc inhibits the reaction [[sodium arsenite results in decreased UV-damage excision repair] which results in increased abundance of pyrimidine-pyrimidone dimer], in Keratinocytes, Cells, Cultured (PMID 28552776)
- Zinc inhibits the reaction [[sodium arsenite results in decreased UV-damage excision repair] which results in increased expression of H2AX protein modified form], in Keratinocytes, Cells, Cultured (PMID 28552776)
- bafilomycin A1 promotes the reaction [[Zinc Oxide results in decreased zinc ion homeostasis] which results in increased abundance of Zinc], in Brain, Organoids (PMID 34766255)
- [Cadmium results in decreased zinc ion homeostasis] which results in decreased abundance of Zinc, in Fetal Blood (PMID 21328412)
- [Environmental Pollutants results in decreased zinc ion homeostasis] which results in increased abundance of Zinc, in Semen (PMID 27592743)
- Sirolimus inhibits the reaction [[Zinc Oxide results in decreased zinc ion homeostasis] which results in increased abundance of Zinc], in Brain, Organoids (PMID 34766255)
- [XAF1 protein affects zinc ion homeostasis] which results in increased abundance of Zinc, in Bone and Bones, Cell Line, Tumor (PMID 28507149)
- [XAF1 protein affects zinc ion homeostasis] which results in increased abundance of Zinc, in HCT116 Cells (PMID 28507149)
- [Zinc Oxide results in decreased zinc ion homeostasis] which results in increased abundance of Zinc, in Brain, Organoids (PMID 34766255)
- Lipopolysaccharides promotes the reaction [Zinc deficiency promotes the reaction [[sodium arsenite results in increased export of FluoZin-3] which results in decreased zinc ion import across plasma membrane]], in THP-1 Cells (PMID 30635848)
- Zinc deficiency promotes the reaction [[sodium arsenite results in increased export of FluoZin-3] which results in decreased zinc ion import across plasma membrane], in THP-1 Cells (PMID 30635848)
- [Zinc deficiency results in increased export of FluoZin-3] which results in decreased zinc ion import across plasma membrane, in THP-1 Cells (PMID 30635848)
- [APP protein affects zinc ion transport] which results in increased import of Zinc, in Dentate Gyrus (PMID 32512026)
- Isoproterenol inhibits the reaction [[APP protein affects zinc ion transport] which results in increased import of Zinc], in Dentate Gyrus (PMID 32512026)
